Relations of Homo sapiens RPS6KA1 in HumanCyc, through Pathway Commons
The pairs below are inferred automatically from reactions and complexes. Any citations are for those, not for the pair itself.

RPS6KA1 catalyses a step that follows the step catalysed by OGA [PMID 11788610].